Organism: Methanothermus fervidus (strain ATCC 43054 / DSM 2088 / JCM 10308 / V24 S)

Member: Triosephosphate isomerase, gene tpiA (Mfer_0157), UniProt Q9UWN5, EC 5.3.1.1
  D-glyceraldehyde 3-phosphate = dihydroxyacetone phosphate [RHEA:18585]
  Location: Cytoplasm
  Function: Involved in the gluconeogenesis. Catalyzes stereospecifically the conversion of dihydroxyacetone phosphate (DHAP) to D-glyceraldehyde-3-phosphate (G3P).
  Evidence for the pathway: by sequence model

Pathway: gluconeogenesis (carbohydrate biosynthesis) in Methanothermus fervidus (strain ATCC 43054 / DSM 2088 / JCM 10308 / V24 S).
